The Effect of Curcumin on Breast Cancer Cells.
The Effect of Curcumin on Breast Cancer Cells. Dongwu Liu, et al. J Breast Cancer. 2013 Jun;16(2):133-137. PMC3706856, F2

Curcumin inhibits the expression of zeste homologue 2 (EZH2) gene, AIP-1/Alix protein, Ki-67, proiferating cell nuclear antigen (PCNA), Bcl-2, and genes related to Wnt/β-catenin signaling pathway in cancer cells, but induces the expression of maspin and Bax in cancer cells.JNK=c-Jun NH2-terminal kinase; ERK=extracellular signal-regulated kinase.

Candidate Homo sapiens genes, from OCR of the figure and alias matching: CTNNB1, CCND1, PCNA, BAX, EZH2
Candidate Mus musculus genes, from OCR of the figure and alias matching: Ctnnb1, Ccnd1, Pcna, Bax, Ezh2
